CDK1 (cyclin dependent kinase 1)
Gallus gallus, PhosphoSitePlus kinase-substrate dataset

Notation: residue and position, then seven residues on each side, with modifiable residues in lower case

Substrates (2):
- CALD1 (caldesmon 1): S717 KtPEGNKsPAPKPSD in Caldesmon (in vitro, human kinase); S597 KKPFKCFsPKGSsLK in Caldesmon (in vitro, human kinase); T688 SsPGGTGtPNKEtAG in Caldesmon (in vitro, human kinase); S682 EKGNVFSsPGGTGtP in Caldesmon (in vitro, human kinase); T711 INEWLTKtPEGNKsP in Caldesmon (in vitro, human kinase)
- DYNC1LI1 (dynein cytoplasmic 1 light intermediate chain 1): S197 PGEDFPAsPQRRNTS in DLIC (in vitro, human kinase)
